ZNF788P (Homo sapiens): relations recorded in Comparative Toxicogenomics Database
Gene-to-gene relations here were derived automatically, often by joining two papers through a shared chemical. They need not mean that one gene acts on the other.

ZNF788P has its expression controlled by NOG [PMID 27188386].
ZNF788P is affected by 2,3,7,8-tetrachlorodibenzodioxine [PMID 22574217]; Lactic Acid [PMID 30851411]; acrylamide [PMID 32763439]; all-trans-retinoic acid [PMID 21934132]; aristolochic acid A [PMID 33212167]; arsenite(3-) [PMID 23974009]; benzo[a]pyrene [PMID 27901495]; benzo[a]pyrene diol epoxide I [PMID 20382639]; dorsomorphin [PMID 27188386]; phenylmercury acetate [PMID 26272509, 27188386]; potassium chromate [PMID 22714537]; quercetin [PMID 21632981]; sunitinib [PMID 31533062]; temozolomide [PMID 31758290]; valproic acid [PMID 25979313].